Organism: Homo sapiens
Source: DisGeNet, disease

Members (2):
1. MAGEL2, SIM1

Category: SCHAAF-YANG SYNDROME